Kynurenine pathway (KP)
Role of Kynurenine and Its Derivatives in Liver Diseases: Recent Advances and Future Clinical Perspectives. Qiwen Tan, et al. Int J Mol Sci. 2025 Feb;26(3). PMC11816720, F1

Overview of the kynurenine pathway (KP). This figure shows the main metabolites and enzymes of the KP. Abbreviations: NAD+, nicotinamide adenine dinucleotide; IDO, indoleamine 2,3-dioxygenase; TDO, Tryptophan 2,3-dioxygenase; KMO, kynurenine 3-monooxygenase; KAT, kynurenine aminotransferases; KMO, kynurenine 3-monooxygenase; 3-HAO, 3-hydroxyanthranilate 3,4-dioxygenase; QPRT, quinolinic acid phosphoribosyl transferase

Possible Homo sapiens genes, matched automatically to the figure's text: IDO2, IDO1, KMO, QPRT
